Organism: Bos taurus
Type: enzyme
General function: Involved in protein binding
Specific function: Calcium-dependent lectin that mediates cell adhesion by binding to glycoproteins on neighboring cells. Mediates the adherence of lymphocytes to endothelial cells of high endothelial venules in peripheral lymph nodes. Promotes initial tethering and rolling of leukocytes in endothelia.

## Associated metabolites
Sucrose

Protein: L-selectin (gene SELL, UniProt P98131, BMDBP02066)